alpha-Neu5Ac-(2->3)-beta-D-Gal-(1->4)-beta-D-GlcNAc-(1->3)-beta-D-Gal-(1->4)-beta-D-GlcNAc-(1->3)-beta-D-Gal-(1->4)-beta-D-Glc-(1<->1')-Cer (Homo sapiens): relations recorded in Recon X
The pairs below are inferred automatically from reactions and complexes. Any citations are for those, not for the pair itself.

alpha-Neu5Ac-(2->3)-beta-D-Gal-(1->4)-beta-D-GlcNAc-(1->3)-beta-D-Gal-(1->4)-beta-D-GlcNAc-(1->3)-beta-D-Gal-(1->4)-beta-D-Glc-(1<->1')-Cer is produced from CMP-N-acetyl-beta-neuraminate(2-) [PMID 10206952]; poly(N-acetyllactosamine) [PMID 10206952].